MNXR206033: reaction in the MetaNetX namespace

Reaction: L-lysine + L-isoleucine + L-phenylalanine = Lysyl-Phenylalanyl-Isoleucine + 2 H2O
Mass and charge balanced.

The same reaction in each source database:
- VMH LYSPHEILEr: 2 Water + Lysyl-Phenylalanyl-Isoleucine => L-lysine + L-isoleucine + L-phenylalanine
